Ortholog: macrolactin polyketide synthase MlnH
KEGG ortholog K25848
Symbol: mlnH
